Regulon: Rex regulon
Species: Eubacterium eligens ATCC 27750
Database: RegPrecise 3
Biological process: Energy metabolism
Effector: NADH
Regulator family: Rex
Regulator locus tag: EUBELI_01381
Regulog: Rex - Clostridia-3
Regulator type: Transcription factor
Regulation mode: repressor
Size: 12 genes in 10 operons
Method: comparative genomics reconstruction; positions are relative to the first gene's start codon

Regulated operons:
Operon adhE-stpK
  Site: TTGTTAAATTATTATCAA at -54 (score 5.6)
  adhE (EUBELI_02054): Alcohol dehydrogenase (EC 1.1.1.1), Fe-dependent; Acetaldehyde dehydrogenase (EC 1.2.1.10)
  stpK (EUBELI_02055): Mn2+-dependent serine/threonine protein kinase
Operon rex
  Site: TGGTTAAAATTTTGACAT at -114 (score 4.8)
  rex (EUBELI_01381): Redox-sensitive transcriptional regulator (AT-rich DNA-binding protein)
Operon pfkA
  Site: TTGGTAAAAAATTATCAA at -93 (score 5.1)
  pfkA (EUBELI_01680): 6-phosphofructokinase (EC 2.7.1.11)
Operon phf1
  Site: TCGATAATTTTTTGTCAA at -40 (score 4.8)
  phf1 (EUBELI_01405): [Fe] hydrogenase (EC 1.12.7.2)
Operon ppsA
  Site: ATGTTATAATTTTAACAA at -71 (score 5.6)
  ppsA (EUBELI_01258): Pyruvate,phosphate dikinase (EC 2.7.9.1)
Operon pckA
  Site: TCGAGAAAAATTTAACAA at -110 (score 5)
  pckA (EUBELI_01169): Phosphoenolpyruvate carboxykinase [ATP] (EC 4.1.1.49)
Operon ladH
  Sites: TTGTTATAAGTATAACAT at -170 (score 5); TTGTTATTATTTTGTCAT at -78 (score 5)
  ladH (EUBELI_20348): Lactaldehyde reductase (EC 1.1.1.77)
Operon tpi
  Site: TTGTTATTTATTTCACAA at -144 (score 5.3)
  tpi (EUBELI_01188): Triosephosphate isomerase (EC 5.3.1.1)
Operon gap-pgk
  Site: TAGTTGAAATTTTAACAA at -57 (score 5)
  gap (EUBELI_01190): NAD-dependent glyceraldehyde-3-phosphate dehydrogenase (EC 1.2.1.12)
  pgk (EUBELI_01189): Phosphoglycerate kinase (EC 2.7.2.3)
Operon bdh
  Site: TTGTTTATAATTTAACAA at -28 (score 5.4)
  bdh (EUBELI_02006): Butanol dehydrogenase; Butyraldehyde dehydrogenase
